Organism: Escherichia coli K-12
Assembly: Heterotetramer

Components:
1. zinc(2+) (CHEBI:29105), 2 copies
2. thiS (Sulfur carrier protein ThiS, UniProt O32583), 2 copies
3. thiF (Sulfur carrier protein ThiS adenylyltransferase, UniProt P30138), 2 copies

EC: 2.7.7.73
Rhea reactions: RHEA:43344
PDB structures: 1zud
Evidence: physical interaction evidence used in manual assertion (ECO:0000353); intact:EBI-8850090

Complex: ThiF-ThiS complex
Complex Portal accession: CPX-2134
Also called: ThiFS complex; sulfur carrier protein adenylyltransferase

Catalyses the initial steps of thiamine (vitamin B1) pyrophosphate synthesis. thiF catalyzes the adenylation of the carboxy terminus of thiS and the subsequent displacement of AMP catalyzed by thiI (P77718)-persulfide to give a thiS−thiI acyl disulfide. Disulfide interchange, involving thiF Cys-184, then generates the thiS−thiF acyl disulfide, the sulfur donor for thiazole formation.

Properties: thiF forms a central globular dimer, which is complexed with two thiS molecules. There are no contacts between the two thiS molecules, resulting in a large cleft.

Gene Ontology: adenylyltransferase activity (GO:0070566); ATP binding (GO:0005524); adenylyltransferase complex (GO:1902503); sulfurtransferase activity (GO:0016783); sulfurtransferase complex (GO:1990228)